# Vidofludimus (USAN/INN)
KEGG drug D13127

Properties:
Formula: C20H18FNO4
Exact mass: 355.1220
Mol weight: 355.36

Efficacy:
Immunosuppressant, Dihydroorotate dehydrogenase inhibitor

Targets:
DHODH

Pathways of the targets:
Pyrimidine metabolism (hsa00240)

Classification:
Target-based classification of drugs > Enzymes > Oxidoreductases (EC1) > Dehydrogenases > DHODH

Comment:
Treatment of progressive and relapsing forms of Multiple sclerosis
Chemical structure group: DG03352

Cross-references:
CAS: 717824-30-1
PubChem: 513757664
